tertatolol
Homo sapiens, Comparative Toxicogenomics Database, MeSH C005632

Effects on cell and tissue processes:
- tertatolol results in decreased regulation of blood pressure, in Cardiovascular System (PMID 9509456)
- tertatolol results in decreased regulation of heart rate, in Cardiovascular System (PMID 9509456)
